Pathway figure: On-Target Side Effects of Targeted Therapeutics of Cancer
Paper: On-Target Side Effects of Targeted Therapeutics of Cancer. József Tímár, et al. Pathol Oncol Res. 2022;28:1610694. PMC9537356, F5
Automatic matches of the figure's words to Homo sapiens gene names (unchecked): CSK, NRG1, MTOR

Caption: Schematic presentation of cardiotixicity pathway of HER-2 inhibitors. Cardiomyocytes express HER-2/EGFR4 aspecially in hypoxic condition as well as neuregulin-1 (NRG1). In adult differentiated cardiocytes the RAS-RAF-MEK mitotic arm of this signaling pathway does not operational. Upon HER-2 inhibition PI3K/AKT/mTOR arm of the signaling pathway is blocked which activate mitochondrial apoptotic pathway. Furthermore, since the SRC/FAK/MLCK arm of this signaling pathway is also blocked, regeneration of the actomyosin complex is also inhibited. CSK, cytoskeleton.
